NUP93 (Homo sapiens): relations recorded in Comparative Toxicogenomics Database
Pathway Commons computed the links between genes from records about chemicals. Many just mean that two genes share a chemical or a treatment in the cited papers.

NUP93 has its expression controlled by FGF2 [PMID 37664457].
NUP93 has its state changed by AQP7 [PMID 11972053, 32406909]; AQP9 [PMID 11972053, 19341753, 32406909]; AS3MT [PMID 28537708, 32406909]; CTSL [PMID 23968587, 32406909]; GSTO1 [PMID 16930657, 32406909]; PNP [PMID 12928150, 19248796, 32406909]; SLCO1B1 [PMID 16479312, 32406909].
NUP93 is affected by 4,4'-sulfonyldiphenol [PMID 34186270]; Arsenic [PMID 25304211]; CGP 52608 [PMID 28238834]; Copper [PMID 20971185]; Cuprizon [PMID 34122009]; FR900359 [PMID 37730182]; Resveratrol [PMID 23557933]; Selenium [PMID 19244175]; Vitamin E [PMID 19244175]; acrolein [PMID 32699268, 32845096]; alpha-pinene [PMID 32699268]; arsenite(3-) [PMID 32406909]; benzatropine [PMID 34122009]; benzo[a]pyrene [PMID 20064835, 22228805, 27901495, 32234424]; benzo[a]pyrene diol epoxide I [PMID 20382639]; bisphenol A [PMID 31601247, 34186270, 37567409]; bisphenol F [PMID 34186270]; caffeine [PMID 35688186]; cobalt dichloride [PMID 19320972]; coumarin [PMID 35688186]; cyclosporin A [PMID 25562108]; dicrotophos [PMID 28302478]; doxorubicin [PMID 29803840]; fulvestrant [PMID 31601247]; ivermectin [PMID 32959892].
NUP93 is affected by ozone [PMID 32699268, 32845096]; ribonucleotide; sodium arsenite [PMID 28595984, 34032870]; volatile organic compound [PMID 32699268]; zoledronic acid [PMID 24714768].
NUP93 is in a complex with G3BP1; RORA.